A compound

## Properties
* Formula: C15H24
* Exact mass: 204.1878
* Mol weight: 204.35

## Reactions
* trans,trans-Farnesyl diphosphate <=> this compound + Diphosphate (R09620, EC 4.2.3.40)

## Pathways
* Sesquiterpenoid and triterpenoid biosynthesis (map00909)

## Classification
* Lipids > PR  Prenol lipids > PR01 Isoprenoids > PR0103 C15 isoprenoids (sesquiterpenes) > PR010306 Bisabolane sesquiterpenoids
* Phytochemical compounds > Terpenoids > Sesquiterpenoids (C15) > Bisabolanes
* Secondary metabolites in pathway maps [br08011.html] > Biosynthetic pathways and modules of secondary metabolites

The compound described above: gamma-Bisabolene
KEGG compound C16814
Also called: (Z)-gamma-Bisabolene

## Cross-references
* CAS: 495-62-5
* PubChem: 96023338
* ChEBI: 49238
* LIPIDMAPS: LMPR0103060004
* KNApSAcK: C00035441 C00048335
* J-GLOBAL: J37.988C
